Tex101 (MGI:MGI:1930791)
GO-CAM causal activity model. Organism: Mus musculus.

Annotated activities:
- Tex101 has protein binding; input Ly6k [physical interaction: PMID 24501175]
Other statements:
- Tex101 (located in acrosomal membrane (part of sperm)) [direct assay: PMID 19144954]